MNXR166928: reaction in the MetaNetX namespace

Reaction: (4R)-hydroxysphinganine + hexacosanoate = N-hexacosanoyl-(4R)-hydroxysphinganine + H2O
Mass and charge balanced.

The same reaction in each source database:
- Rhea 33835: N-hexacosanoyl-(4R)-hydroxysphinganine + H2O = hexacosanoate + (4R)-hydroxysphinganine
